Text mining of the figure suggests these Homo sapiens genes: TNF, NLRP3, NINJ1, HMGB1, GSDMD, AIM2

Caption: Overview of mechanism of Inflammasome signaling pathway. NLRP3 and AIM2 inflammasome activation requires two distinct signals: Signal 1 (priming signal, left) is induced by the detection of pathogen-associated molecular patterns (PAMPs) or endogenous cytokines by the Toll-like receptor (TLR) or cytokine receptors (IL-1R, TNFR, IFNAR) and thus leading to increased transcription of NLRP3, ASC, pro-IL-1β, pro-IL-18 and pro-caspase-11 through activation of NF-κB. Signal 2 (activation signal, right) for the NLRP3 inflammasome is triggered by various stimuli such as potassium (K+) efflux, chloride (Cl-) efflux, calcium (Ca+2) influx, oxidized mitochondrial DNA (ox-mtDNA), lysosomal rupture and intracellular reactive oxygen species (ROS) production. All these triggers lead to oligomerization and assembly of NLRP3 inflammasome complex. AIM2 directly recognizes either DNA released from Gram negative bacteria or mtDNA released from mitochondria and lead to assembly of AIM2 inflammasome complex. Activated inflammasome complexes (NLRP3 or AIM2) recruit and cleave pro-caspase-1 to active caspase-1 that further results in the proteolytic cleavage of pro-IL-1β and pro-IL-18 to the mature forms IL-1β and IL-18. Caspase-1 also cleaves gasdermin D (GSDMD) to its pore-forming N-terminal fragment GSDMD-N which results in pyroptosis. Ninjurin-1 (NINJ1) by unknown mechanism as indicated by “?” oligomerizes and forms a pore to facilitate release of LDH, HMGB1 and the accumulation of these pores ultimately led to plasma membrane rupture which is not achieved by the GSDMD-N pores. Post-translational modifications (PTM) of cytosolic sensors (NLRP3/AIM2) and adaptor protein (ASC) regulate the activity of inflammasome. Gram negative bacteria are lysed to releases LPS and DNA via a mechanism requiring various interferon-inducible Guanylate-binding proteins (GBPs) and IRGB10. The LPS binds to pro-caspase-11 to initiate autocleavage into active caspase-11 which further cleaves GSDMD to GSDMD-N and results in pyroptosis (indicated as Non-Canonical NLRP3 inflammasome) and increased efflux of K+, thus further activating the canonical NLRP3 inflammasome pathway (dashed lines = indirect interaction; solid lines = direct interaction; arrowhead = activation). Created with Biorender.com.
Paper: Interaction of Mycobacteria With Host Cell Inflammasomes. Shivangi Rastogi, et al. Front Immunol. 2022;13:791136. PMC8882646, F1
Pathway figure: Interaction of Mycobacteria With Host Cell Inflammasomes
